EC 1.1.1.284: S-(hydroxymethyl)glutathione dehydrogenase (BRENDA) (part 3 of 11)

Protein in Solanum lycopersicum: ADH3 (D2Y3F4) [Kubienova 2013, Ventimiglia 2020, Lindermayr 2018, Yan 2021, Gong 2019, Jahnova 2019]; ADH3 (D2Y3F4) (var. MicroTom) [Hussain 2019]; ADH3 (D2Y3F4) (cv. Amateur) [Jahnova 2020]
Reaction and mechanism in Solanum lycopersicum: S-(hydroxymethyl)glutathione + NAD(P)+ = S-formylglutathione + NAD(P)H + H+ (structure-function analysis, active site and ligand binding structures,reaction mechanism, overview) [Kubienova 2013]
Natural substrates and products in Solanum lycopersicum: S-(hydroxymethyl)glutathione + NAD+ -> S-formylglutathione + NADH + H+ [Kubienova 2013, Jahnova 2019]; S-nitrosoglutathione + NADH -> ? + NAD+ (product: a variety of products depending on cellular conditions, including glutathione disulfide, glutathione sulfinamide and hydroxylamine) [Kubienova 2013]; S-nitrosoglutathione + NADPH + H+ => GSSG + ammonia + NADP+ [Ventimiglia 2020, Hussain 2019]; S-nitrosoglutathione + NAD(P)H + H+ => GSSG + ammonia + NAD(P)+ [Lindermayr 2018, Gong 2019]; S-nitrosoglutathione + NADH + H+ => GSSG + ammonia + NAD+ [Jahnova 2020, Jahnova 2019]; in the dehydrogenase mode, GSNOR using NAD+ as a coenzyme the oxidation of S-hydroxymethylglutathione (HMGSH), spontaneously formed from formaldehyde and glutathione to S-formylglutathione, which is further hydrolyzed to glutathione and formate by S-formylglutathione hydrolase. In the reductase mode, GSNOR catalyzes the reduction of S-nitrosoglutathione (GSNO) using NADH to an unstable intermediate N-hydroxysulfinamide (GSNHOH). Depending on the local concentration of GSH, GSNHOH is either decomposed to glutathione disulfide (GSSG) and hydroxylamine at high GSH levels, or at low GSH levels spontaneously converts to glutathione sulfinamid (GSONH2), which can be hydrolyzed to glutathione sulfinic acid (GSOOH) and ammonia. Another factor involved in the regulation of GSNO turnover is the accessibility of NADH, a co-substrate in the reduction of GSNO [Jahnova 2019]
Substrates and products in Solanum lycopersicum: the reaction mechanism involved the oxidation of a hydroxyl group of S-(hydroxymethyl)glutathione, spontaneous adduct of formaldehyde and glutathione, to form S-formylglutathione. Substrate specificity with alcohols and omega-hydroxyfatty acids, overview [Kubienova 2013]; plant GSNOR catalyzes the oxidation of HMGSH, geraniol, cinnamyl alcohol, omega-hydroxyfatty acids, and aliphatic alcohols with chains longer than four carbons, to corresponding aldehydes using NAD+ as a coenzyme. Short-chain alcohols, e.g. ethanol and propanol, are not enzyme substrates. In the reductase mode, plant GSNOR preferentially catalyzes the reduction of GSNO, while reactions with either aliphatic or aromatic aldehydes are insignificant. GSNO is reduced with 15-20times higher catalytic efficiency compared to the oxidation of HMGSH [Jahnova 2019]
Cofactors in Solanum lycopersicum: NADP+ [Ventimiglia 2020]; NADPH [Ventimiglia 2020, Lindermayr 2018, Hussain 2019]; NADH [Lindermayr 2018, Jahnova 2020]; NAD(P)H [Gong 2019]; GSNOR cannot use NADPH in the reduction of GSNO [Jahnova 2019]; NADH (the coenzyme binding is associated with the catalytic zinc atoms movement towards Glu70 in the catalytic domain in a hydrogen-bonding interaction with the carboxylate oxygen of Glu70. In the SlGSNOR structure crystallized with NADH and GSH, the enzyme appears in closed conformation) [Jahnova 2019]
Metals and ions in Solanum lycopersicum: other monovalent and bivalent cations, besides Hg2+ or Ag+, have only a small effect [Kubienova 2013]; Zn2+ (required for the oxidation reaction. The catalytic zinc ion functions as a Lewis acid, is bound by Cys177 and Cys47, His69 and either Glu70 or water (hydroxide anion). The structural zinc is bound by four cysteines, Cys99, Cys102, Cys105, and Cys113) [Kubienova 2013]; Zn2+ (required, Solanum lycopersicum SlGSNOR structure in coordination with NAD+, the active sites on the homodimer coordinate the zinc ion, a possible point of regulation in the presence of oxidative species) [Ventimiglia 2020]; Zn2+ (the enzyme is a homodimer coordinating two zinc atoms per subunit) [Lindermayr 2018]; Zn2+ (required) [Jahnova 2020]; Zn2+ (each catalytic domain includes two zinc atoms. One of them is involved in the catalytic mechanism by activating the hydroxyl and carbonyl groups of substrates for transfer of hydride, and is bonded to Cys47, Cys177, His69, and either Glu70 or a water molecule. The second zinc atom is considered to have purely a structural role and is coordinated to four cysteine residues, Cys99, Cys102, Cys105, and Cys113. From the crystal structure is determined, that the catalytic zinc atoms in the apoenzyme are in a tetrahedral configuration, H-bonded to Cys47, Cys177, His69 and coordinated to the molecule of water in the active site. The coenzyme binding is associated with the catalytic zinc atoms movement towards Glu70 in the catalytic domain in a hydrogen-bonding interaction with the carboxylate oxygen of Glu70. Zinc atoms are in a tetrahedral configuration coordinated with Cys47, Cys177, His69, and Glu70, and they are no longer coordinated with the water molecule) [Jahnova 2019]
Inhibitors (-) in Solanum lycopersicum: 2-mercaptoethanol (inhibits both the reductase and dehydrogenase reactions by 30% at 1 mM) [Kubienova 2013]; Ag+ [Kubienova 2013]; ascorbic acid (inhibits both the reductase and dehydrogenase reactions by 30% at 1 mM) [Kubienova 2013]; Decanoic acid [Kubienova 2013]; dithiothreitol (inhibits both the reductase and dehydrogenase reactions by 30% at 1 mM) [Kubienova 2013]; dodecanoic acid (noncompetitive) [Kubienova 2013]; EDTA (complete inactivation) [Kubienova 2013]; glutathione (noncompetitive inhibitor, inhibits GSNO reduction) [Kubienova 2013]; Hg2+ [Kubienova 2013]; N6022 (noncompetitive) [Kubienova 2013]; octanoic acid [Kubienova 2013]; S-Methylglutathione (noncompetitive inhibitor, inhibits GSNO reduction) [Kubienova 2013]; plant systems reversibly inhibit their GSNOR activity in response to oxidative radicals [Ventimiglia 2020]; NO [Ventimiglia 2020]; oxidative post-translationally modification of GSNOR inhibits the activity of the enzyme suggesting a direct crosstalk between reactive oxygen species (ROS)- and reactive nitrogen species (RNS)-signaling [Lindermayr 2018]; Decanoic acid (noncompetitive inhibitor) [Jahnova 2019]; dodecanoic acid (noncompetitive inhibitor) [Jahnova 2019]; GSH [Jahnova 2019]; lacking an S-nitrosyl or S-hydroxymethyl group that binds to the active site zinc atom, the affinity of inhibitors GSH and S-methylglutathione is reduced by 2-3 orders of magnitude compared to GSNO and HMGSH [Jahnova 2019]; N6022 (a pyrolle-based compound, that is a significantly stronger noncompetitive inhibitor compared to fatty acids, inhibiting SlGSNOR at nanomolar concentrations) [Jahnova 2019]; octanoic acid (noncompetitive inhibitor) [Jahnova 2019]; S-Methylglutathione [Jahnova 2019]
Ki in Solanum lycopersicum: 0.00043 mM for N6022 (pH 8.0, 30°C, recombinant enzyme) [Kubienova 2013]; 0.76 mM for dodecanoic acid (pH 8.0, 30°C, recombinant enzyme) [Kubienova 2013]
IC50 in Solanum lycopersicum: 0.0003 mM for N6022 (pH 8.0, 30°C, recombinant enzyme) [Kubienova 2013]; 0.526 mM for dodecanoic acid (pH 8.0, 30°C, recombinant enzyme) [Kubienova 2013]; 3.9 mM for glutathione (pH 8.0, 30°C, recombinant enzyme) [Kubienova 2013]; 5.1 mM for Decanoic acid (pH 8.0, 30°C, recombinant enzyme) [Kubienova 2013]; 5.8 mM for S-Methylglutathione (pH 8.0, 30°C, recombinant enzyme) [Kubienova 2013]; 6.1 mM for octanoic acid (pH 8.0, 30°C, recombinant enzyme) [Kubienova 2013]
KM in Solanum lycopersicum: 0.04 mM for NAD+ (pH 8.0, 30°C, recombinant enzyme) [Kubienova 2013]; 0.057 mM for S-nitrosylglutathione (pH 8.0, 30°C, recombinant enzyme) [Kubienova 2013]; 0.058 mM for NADH (pH 8.0, 30°C, recombinant enzyme) [Kubienova 2013]; 0.058 mM for S-(hydroxymethyl)glutathione (pH 8.0, 30°C, recombinant enzyme) [Kubienova 2013]; 0.057 mM for S-nitrosoglutathione (pH and temperature not specified in the publication) [Jahnova 2019]; 0.058 mM for S-(hydroxymethyl)glutathione (pH and temperature not specified in the publication) [Jahnova 2019]
Function in Solanum lycopersicum: evolution (the enzyme belongs to the large alcohol dehydrogenase superfamily, namely to the class III ADHs) [Kubienova 2013]; structure-function analysis, overview [Kubienova 2013]; physiological function (in plants, GSNOR plays an important role in biotic and abiotic stress responses. S-nitrosylglutathione serves as a nitric oxide reservoir locally or possibly as NO donor in distant cells and tissues. NO and NO-related molecules such as S-nitrosothiols play a central role in the regulation of normal plant physiological processes and host defence. The key enzyme participates in the cellular homeostasis of S-NOs and in the metabolism of reactive nitrogen species) [Kubienova 2013]; evolution (S-nitrosoglutathione reductase (GSNOR) is highly conserved enzyme amongst eukaryotes and prokaryotes. It is a member of the class III alcohol dehydrogenase family) [Ventimiglia 2020]; malfunction (GSNOR knockout mutated plants often display a stunted growth phenotype in all structures, and exhibit a pre-induced protective effect against oxidative stressors, as well as an improved immune response associated with NO accumulation in roots. The action of increasing NO levels and GSNOR1 inhibition is often coupled with increased ROSs associated with plant immune response. Plant systems reversibly inhibit their GSNOR activity in response to oxidative radicals) [Ventimiglia 2020]; metabolism (along with its more stable NO donor, S-nitroso-glutathione (GSNO), formed by NO non-enzymatically in the presence of glutathione (GSH), NO is a redox-active molecule capable of mediating target protein cysteine thiols through the post translational modification, S-nitrosation. S-nitroso-glutathione reductase (GSNOR) thereby acts as a mediator to pathways regulated by NO due to its activity in the irreversible reduction of GSNO to oxidized glutathione (GSSG) and ammonia. GSNOR is thought to be pleiotropic and often acts by mediating the cellular environment in response to stress conditions. Under optimal conditions its activity leads to growth by transcriptional upregulation of the nitrate transporter, NRT2.1, and through its interaction with phytohormones like auxin and strigolactones associated with root development. GSNOR is required in times of iron toxicity. Mechanism for control of the nitrogen assimilation pathway. GSNOR activity is thought to increase NRT2.1 and nitrate reductase (NR) function thereby leading to eventual increases in NO levels, which are ultimately thought to have an inhibitory effect on GSNOR) [Ventimiglia 2020]
Function in Solanum lycopersicum: Solanum lycopersicum SlGSNOR structure in coordination with NAD+, the active sites on the homodimer coordinate the zinc ion, a possible point of regulation in the presence of oxidative species [Ventimiglia 2020]; physiological function (S-nitrosoglutathione reductase (GSNOR) is capable of the NADH-dependent reduction of GSNO to glutathione disulfide (GSSG), the oxidized form of GSH, and ammonium (NH3). It has been originally identified in plants as a glutathione-dependent formaldehyde dehydrogenase (FALDH), and a member of the class III alcohol dehydrogenase family, where the primary substrate is hemithioacetal S-hydroxymethylglutathione (HMGSH), which is formed in an oxidizing environment through the favorable reaction of formaldehyde and GSH, using a catalytic zinc, and in the presence of the coenzyme NAD+. The redox-active enzyme acts in the homeostasis of S-nitrosothiols (SNOs) and is capable of regulating many cellular processes in that manner. Role of GSNOR in root development, overview. Although it is expressed within many plant tissues, GSNOR is thought to be localized in the phloem and xylem parenchyma cells of the vasculature, capable of regulating NO levels throughout the plant. GSNOR activity is related to NO production. Auxin is an important hormone capable of mediating cellular growth in concert with GSNOR. Auxin signalling is specifically relevant when considering the growth of root structures in response to GSNO levels, where a mechanism has been identified to regulate TIR1, a nuclear F-box protein and the auxin receptor. At increased GSNO levels, and thereby reduced GSNOR activity, S-nitrosation of TIR1 receptor is thought to increase its ax0enity for auxin and in turn increase transcription of target proteins. GSNOR may play a role in controlling strigolactones (SL) induced primary root elongation) [Ventimiglia 2020]; evolution (GSNOR belongs to the class III alcohol dehydrogenase family) [Lindermayr 2018]; malfunction (oxidative post-translationally modification of GSNOR inhibits the activity of the enzyme suggesting a direct crosstalk between ROS- and RNS-signaling, regulatory effects of reactive oxygen species (ROS) on GSNOR, overview. In tomato, the expression of GSNOR is significantly affected by alkaline stress. Physiological function of ROS-dependent inhibition of GSNOR) [Lindermayr 2018]; cysteine residues are targets for reversible and irreversible redox-modifications and play an important role in redox signaling. GSNOR is remarkably cysteine rich. In total plant GSNORs have 14 to 16 cysteine residues. Thirteen of them are highly conserved within plant GSNORs. Three of them (Cys10, Cys271, Cys370) are located on the protein surface making them directly accessible for post-translational modifications. Moreover, three cysteine residues (Cys47, Cys177, Cys271) are located in the substrate binding site, where Cys47 and Cys177 are coordinating the catalytic Zn2+ together with His69 and a water molecule. The structural Zn2+ is coordinated by Cys99, Cys102, Cys105, and Cys113. Accessibility and physico-chemical features of cysteine residues define their redox-reactivity and the 3-dimensional structure of GSNOR allows to identifying such surface-exposed, redox-sensitive cysteine residues [Lindermayr 2018]
Function in Solanum lycopersicum: physiological function (nitric oxide radical (radical NO) acts as signaling molecule in plants being involved in diverse physiological processes such as germination, root growth, stomata closing and response to biotic and abiotic stress. S-Nitrosoglutathione (GSNO) is the storage and transport form of radical NO and has a very important function in radical NO signaling since it can transfer its radical NO moiety to other proteins (trans-nitrosylation). The level of GSNO and thus the level of S-nitrosylated proteins are regulated by GSNO-reductase (GSNOR). In this way, this enzyme regulates the S-nitrosothiol levels and plays a balancing role in fine-tuning radical NO signaling) [Lindermayr 2018]; malfunction (depletion of GSNOR function impacts tomato (Solanum lycopersicum. L) fruit development. Thus, reduction of GSNOR expression through RNAi modulated both fruit formation and yield, establishing another function for GSNOR. Further, depletion of Solanum lycopersicum GSNOR (SlGSNOR) additionally impacted a number of other developmental processes, including seed development, which also has not been previously linked with GSNOR activity. Depletion of GSNOR function does not influence root development in tomato. Reduction of GSNOR transcript abundance compromises plant immunity. Overexpression of SlGSNOR promotes resistance to bacterial pathogens, such as Pseudomonas syringae pv. tomato DC3000 (PstDC3000)) [Hussain 2019]; physiological function (nitric oxide (NO) is emerging as a key signalling molecule in plants. The chief mechanism for the transfer of NO bioactivity is thought to be S-nitrosylation, the addition of an NO moiety to a protein cysteine thiol to form an S-nitrosothiol (SNO). The enzyme S-nitrosoglutathione reductase (GSNOR) indirectly controls the total levels of cellular S-nitrosylation, by depleting S-nitrosoglutathione (GSNO), the major cellular NO donor. SlGSNOR regulates seed devlopment, fruit production, and flower development, overview) [Hussain 2019]; malfunction (suppression of S-nitrosoglutathione reductase (GSNOR) promotes axillary buds outgrowth via inhibiting the expression of flavin monooxygenase (FZY) in both apical and axillary buds. Meanwhile, AUX1 and PIN1 are downregulated in apical buds but upregulated in axillary buds in GSNOR-suppressed plants. Thus, reduced indoleacetic acid (IAA) accumulation is shown in both apical buds and axillary buds of GSNOR-suppressed plants. A decreased ratio of auxin:cytokinin is observed in axillary buds of GSNOR-suppressed plants, leading to buds dormancy breaking. GSNOR plays a positive role in regulating FZY expression and IAA level in apical buds. Notably, levels of IAA in axillary buds show similar patterns with that in apical buds, but an inhibition of FZY transcript in axillary buds is observed by both overexpression and suppression of GSNOR. Silencing FZY results in auxin biosynthesis inhibition and axillary buds outgrowth. Inhibitory effects on FZY expression and IAA accumulation lead to highly branched phenotype in tomato plants) [Yan 2021]
Function in Solanum lycopersicum: physiological function (S-nitrosoglutathione reductase (GSNOR) negatively regulates NO homeostasis. GSNOR-mediated changes of NO and auxin affect cytokinin biosynthesis, transport, and signaling. suppression of GSNOR decreased the transcripts of AUX1 and PIN1 in apical buds, but increased the transcripts of AUX1 and PIN1 in axillary buds. GSNOR-controlled NO plays important roles in controlling axillary buds outgrowth via altering the homeostasis and signaling of auxin and cytokinin in tomato plants) [Yan 2021]; malfunction (identification of 334 endogenously S-nitrosylated proteins with 425 S-nitrosylated sites site-specific nitrosoproteomic approach from the wild-type and GSNOR-knockdown tomato plants under both control and sodic alkaline stress conditions, detailed overview. These S-nitrosylated proteins are involved in a wide range of various metabolic, cellular and catalytic processes) [Gong 2019]; metabolism (site-specific nitrosoproteomic analysis, GSNOR is the key scavenger for sodic alkaline stress-induced S-nitrosylation) [Gong 2019]; physiological function (S-nitrosylation, regulated by S-nitrosoglutathione reductase (GSNOR), is considered as an important route for nitric oxide (NO)-modulated stress tolerance in plants. Proteins involving in NO homeostasis control, signaling of Ca2+, ethylene and MAPK, reactive oxygen species (ROS) scavenging, osmotic regulation, as well as energy support pathway are identified and selected as the key and sensitive targets that are regulated by GSNOR-modulated S-nitrosylation in response to sodic alkaline stress. GSNOR is actively involved in the regulation of sodic alkaline stress tolerance by S-nitrosylation. Phenotypes, overview) [Gong 2019]; evolution (GSNOR expression and activity during development of Solanum spp. genotypes) [Jahnova 2020]; metabolism (role of S-nitrosoglutathione reductase in the regulation of reactive nitrogen species metabolism in Solanum spp., modeling, overview) [Jahnova 2020]; physiological function (key role of GSNOR and modulations of reactive nitrogen species (RNS) during plant development under normal conditions pointing to their involvement in molecular mechanisms of tomato responses to biotrophic pathogens on local and systemic levels) [Jahnova 2020]; evolution (GSNOR is evolutionarily conserved, it is reclassified as S-(hydroxymethyl)glutathione dehydrogenase (EC 1.1.1.284). FALDH and ADH3 are identical enzymes. GSNOR also is a Zn-dependent medium-chain class III alcohol dehydrogenase (ADH3, EC 1.1.1.1). GSNOR also is glutathione-dependent formaldehyde dehydrogenase (FALDH, EC 1.2.1.1). Eukaryotic GSNORs are highly conserved and unusually cysteine-rich proteins) [Jahnova 2019]
Function in Solanum lycopersicum: malfunction (GSNOR overexpression in tomato plant has little effect on growth and development, whereas GSNOR downregulated plants are significantly smaller, suggesting a role for NO and S-nitrosothiol signaling) [Jahnova 2019]; physiological function (S-nitrosoglutathione reductase (GSNOR) is the master regulator of protein S-nitrosation in plant NO signaling. GSNOR functions are mediated by its enzymatic activity, which catalyzes irreversible GSNO conversion to oxidized glutathione within the cellular catabolism of nitric oxide. GSNOR is involved in the maintenance of balanced levels of reactive nitrogen species and in the control of cellular redox state. Multiple functions of GSNOR in plant development via NO-dependent and -independent signaling mechanisms and in plant defense responses to abiotic and biotic stress conditions. It is the key enzyme of the regulation of S-nitrosation and formaldehyde detoxification. Via removing GSNO, GSNOR plays a critical role in the metabolism of RNSs, in the homeostasis of intracellular levels of NO and in control of the trans-nitrosation equilibrium between S-nitrosylated proteins and GSNO, the most common low-molecular weight S-nitrosothiol. In trans-nitrosation reactions, the nitroso group is transferred among thiols on proteins and low-molecular weight peptides. GSNO reduction by GSNOR is an irreversible reaction, and the products can no longer nitrosate cellular proteins. GSNOR is a cytosolic enzyme that catalyzes the NADH-dependent reduction of GSNO, leading to the formation of glutathione disulfide (GSSG) and ammonium. GSNOR also is glutathione-dependent formaldehyde dehydrogenase (FALDH, EC 1.2.1.1). The proper substrate for FALDH is the hemithioacetal S-hydroxymethylglutathione (HMGSH), formed nonenzymatically from formaldehyde and glutathione. The enzyme is reclassified as S-(hydroxymethyl)glutathione dehydrogenase. Enzyme reactions overview. Since GSNOR cannot use NADPH in the reduction of GSNO, it is controlled by NADH availability and increasing levels of NADH are proposed to trigger the GSNO reduction. GSNOR enzymes themselves produce NADH in the process of the oxidation of formaldehyde, formaldehyde likely triggers the reduction of GSNO, regulation of the enzyme, overview. GSNOR is involved in plant responses to cold and heat stress) [Jahnova 2019]
Expression in Solanum lycopersicum: down-regulated (response to highly nitrosative and oxidative conditions its activity is often downregulated, possibly through an S-nitrosation site on GSNOR at Cys271) [Ventimiglia 2020]; up-regulated (GSNOR is thought to be upregulated under iron deficient conditions. Fe-deficiency leads to NO, GSNO, and GSH decrease leading to changes in growth probably regulated by GSNOR localized in the phloem) [Ventimiglia 2020]; down-regulated (in tomato, the expression of GSNOR is significantly affected by alkaline stress. In particular, transcription of GSNOR is inhibited dramatically in response to alkaline stress between 0.5 and 2 d after treatment. Afterwards, the expression of GSNOR starts to increase at 3 d after NaHCO3 treatment, peaks on the sixth day, and then declines) [Lindermayr 2018]; down-regulated (enzyme GSNOR is downregulated in plants infected with Pseudoidium neolycopersici, the causative agent of tomato powdery mildew. Solanum lycopersicum is highly susceptible against Pseudoidium neolycopersici infection. The susceptible genotype Solanum lycopersicum cv. Amateur shows higher GSNOR activity compared to two other genotypes, except for leaves) [Jahnova 2020]
Localisation in Solanum lycopersicum: cytosol [Kubienova 2013, Ventimiglia 2020, Jahnova 2019]
Source tissue in Solanum lycopersicum: cotyledon [Kubienova 2013]; flower [Kubienova 2013]; fruit (the enzyme is highly expressed in the pistil and stamens and in fruits during ripening) [Kubienova 2013]; leaf [Kubienova 2013, Jahnova 2019]; expression is higher in roots and stems compared to leaves of young plants [Kubienova 2013]; pistil [Kubienova 2013]; root [Kubienova 2013, Ventimiglia 2020, Jahnova 2020]; shoot apex [Kubienova 2013]; stamen [Kubienova 2013]; stem [Kubienova 2013, Jahnova 2020]; GSNOR is thought to be localized in the phloem and xylem parenchyma cells of the vasculature [Ventimiglia 2020]; parenchyma [Ventimiglia 2020]; phloem [Ventimiglia 2020]; root hair [Ventimiglia 2020]; xylem [Ventimiglia 2020]; fruit [Hussain 2019]; axillary bud (significantly negative regulation of GSNOR on the fifth axillary buds outgrowth) [Yan 2021]; leaf (mature and senescent) [Jahnova 2020]; GSNOR expression and activity during development of Solanum spp. genotypes. Highest expression level in stems, high expression in roots and senescent leaves, moderate expression in mature leaves and apex, low in seedlings, overview. GSNOR localizes mainly in the vascular tissue and epidermal cells of the leaf sections [Jahnova 2020]; seedling [Jahnova 2020]; shoot tip [Jahnova 2020]
Variants in Solanum lycopersicum: construction of GSNOR knockout plants that exhibit overall reductions in growth where root development, thought to be directly linked to redox activity. The GSNOR knockout mutant contains a pre-induced antioxidant protection system [Ventimiglia 2020]; enzyme SlGSNOR knockout by gene silencing with RNAi using Agrobacterium tumefaciens transfection method. The accumulation of SlGSNOR1 transcripts is tightly regulated in tomato MicroTom and a significant reduction in its expression leads to lethality, as SlGSNOR-RNAi lines with greater than about 60% reduction in SlGSNOR1 expression are not viable. Both SlGSNOR-RNAi and SlGSNOR-overexpressing(OE) lines convey significant effects on the overall development of tomato plants, ranging from seed germination to fruiting and net yield per plant. Reduced GSNOR expression in SlGSNOR-RNAi lines drastically affects seed development and reduces the number of seeds produced in the fruits of the resulting transgenic plants, phenotype, overview. SlGSNOR-RNAi plants also show faster germination as compared with wild-type and SlGSNOR-OE plants on either MS medium or soil, and show the appearance of fresh green tissues at least 1 d before the wild-type and overexpressing plants [Hussain 2019]; GSNOR knockdown tomato lines are established by RNA interference (RNAi) approach [Gong 2019]
Subunits in Solanum lycopersicum: homodimer (2 * 40000, SDS-PAGE) [Kubienova 2013, Jahnova 2019]; homodimer [Lindermayr 2018]; tomato GSNOR is a homodimeric enzyme consisting of two 40 kDa subunits containing a big catalytic and a small coenzyme-binding domain with an active site localized in a cleft between them. Non-catalytic domain includes a binding site for NAD+ coenzyme: six beta-strands of each coenzyme-binding domain form 12 pseudo-continuous beta-sheets. Each catalytic domain includes two zinc atoms. One of them is involved in the catalytic mechanism by activating the hydroxyl and carbonyl groups of substrates for transfer of hydride, and is bonded to Cys47, Cys177, His69, and either Glu70 or a water molecule. The second zinc atom is considered to have purely a structural role and is coordinated to four cysteine residues, Cys99, Cys102, Cys105, and Cys113 [Jahnova 2019]
Molecular weight in Solanum lycopersicum: 40000 Da (2 * 40000, SDS-PAGE) [Kubienova 2013]; 81090 Da (native enzyme, sequence calculation) [Kubienova 2013]
pH optimum in Solanum lycopersicum: 8 (assay at) [Kubienova 2013]; 7.5 (assay at) [Jahnova 2020]
Temperature optimum in Solanum lycopersicum: 30 °C (assay at) [Kubienova 2013]; 25 °C (assay at) [Jahnova 2020]
Crystal structure in Solanum lycopersicum: purified recombinant His-tagged enzyme, in complex with NAD+ and with NADH, hanging drop vapour diffusion, mixing of 0.003 ml of 22 mg/ml protein in 20 mM Tris-HCl, pH 8.0, 100 mM NaCl, 2.5 mM NAD+, or 2.5 mM NADH and 5.0 mM GSH, 20°C, X-ray diffraction tructure determination and analysis at 1.85-2.14 A resolution, molecular replacement and modeling [Kubienova 2013]; crystal structures of SlGSNOR apoenzyme, binary complex with NAD+ and a structure crystallized in the presence of NADH and GSH. Catalytic domains of the apoenzyme and of the binary complex with NAD+ are both in the semi-open conformation. The catalytic zinc atoms in the apoenzyme are in a tetrahedral configuration, H-bonded to Cys47, Cys177, His69 and coordinated to the molecule of water in the active site. The coenzyme binding is associated with the catalytic zinc atoms movement towards Glu70 in the catalytic domain in a hydrogen-bonding interaction with the carboxylate oxygen of Glu70. Zinc atoms are in a tetrahedral configuration coordinated with Cys47, Cys177, His69, and Glu70, and they are no longer coordinated with the water molecule. In the SlGSNOR structure crystallized with NADH and GSH, the enzyme appears in closed conformation. Structue analysis, overview [Jahnova 2019]
Cloning in Solanum lycopersicum: real-time PCR expression analysis, recombinant expression in Escherichia coli as N-terminally His-tagged enzyme [Kubienova 2013]; gene ADH3, recombinant expression of GFP-tagged enzyme in Solanum lycopersicum leaves, mainly in the vascular tissue and epidermal cells [Jahnova 2020]
Purification in Solanum lycopersicum: recombinant N-terminally His-tagged enzyme from Escherichia coli by methal chelating chromatography [Kubienova 2013]
Names used in Solanum lycopersicum: GSNOR [Kubienova 2013, Ventimiglia 2020, Lindermayr 2018, Hussain 2019, Yan 2021, Gong 2019, Jahnova 2020, Jahnova 2019]; HMGSH dehydrogenase [Kubienova 2013, Jahnova 2019]; S-nitrosoglutathione reductase [Kubienova 2013, Ventimiglia 2020, Lindermayr 2018, Hussain 2019, Yan 2021, Gong 2019, Jahnova 2020, Jahnova 2019]; SlGSNOR [Ventimiglia 2020, Hussain 2019, Jahnova 2019]; ADH3 [Jahnova 2019]; FALDH [Jahnova 2019]

References:
[Kubienova 2013] Kubienova, L.; Kopecny, D.; Tylichova, M.; Briozzo, P.; Skopalova, J.; Sebela, M.; Navratil, M.; Tache, R.; Luhova, L.; Barroso, J.B.; Petrivalsky, M. Structural and functional characterization of a plant S-nitrosoglutathione reductase from Solanum lycopersicum (2013), Biochimie, 95, 889-902.
[Ventimiglia 2020] Ventimiglia, L.; Mutus, B. The physiological implications of S-nitrosoglutathione reductase (GSNOR) activity mediating NO signalling in plant root structures (2020), Antioxidants (Basel), 9, 1206 .
[Lindermayr 2018] Lindermayr, C. Crosstalk between reactive oxygen species and nitric oxide in plants key role of S-nitrosoglutathione reductase (2018), Free Radic. Biol. Med., 122, 110-115 .
[Hussain 2019] Hussain, A.; Yun, B.W.; Kim, J.H.; Gupta, K.J.; Hyung, N.I.; Loake, G.J. Novel and conserved functions of S-nitrosoglutathione reductase in tomato (2019), J. Exp. Bot., 70, 4877-4886 .
[Yan 2021] Yan, Y.; Shi, Q.; Gong, B. S-nitrosoglutathione reductase-mediated nitric oxide affects axillary buds outgrowth of Solanum lycopersicum L. by regulating auxin and cytokinin signaling (2021), Plant Cell Physiol., 62, 458-471 .
[Gong 2019] Gong, B.; Shi, Q. Identifying S-nitrosylated proteins and unraveling S-nitrosoglutathione reductase-modulated sodic alkaline stress tolerance in Solanum lycopersicum L. (2019), Plant Physiol. Biochem., 142, 84-93 .
[Jahnova 2020] Jahnova, J.; Cincalova, L.; Sedlarova, M.; Jedelska, T.; Sekaninova, J.; Mieslerova, B.; Luhova, L.; Barroso, J.B.; Petrivalsky, M. Differential modulation of S-nitrosoglutathione reductase and reactive nitrogen species in wild and cultivated tomato genotypes during development and powdery mildew infection (2020), Plant Physiol. Biochem., 155, 297-310 .
[Jahnova 2019] Jahnova, J.; Luhova, L.; Petrivalsky, M. S-nitrosoglutathione reductase - the master regulator of protein S-nitrosation in plant NO signaling (2019), Plants (Basel), 8, 48 .